MNXR180326: TR_met657_c_m

Reaction: cis-caffeic acid [side 1] = cis-caffeic acid [side 2]
Mass and charge balanced. Transport between compartments.
Compounds:
- cis-caffeic acid (MNXM1370995; chebi:17395), C9H8O4, charge 0, SMILES O=C(O)/C=C\C1=CC(O)=C(O)C=C1

The same reaction in each source database:
- ModelSEED rxn33510 (TR_met657_c_m): (2Z)-3-(3,4-dihydroxyphenyl)prop-2-enoic acid [inside] = (2Z)-3-(3,4-dihydroxyphenyl)prop-2-enoic acid [outside]
